5-n-amylresorcinol (cpd22975) in ModelSEED biochemistry

formula C11H16O2, charge 0, mass 180.0; SMILES CCCCCc1cc(O)cc(O)c1; InChIKey IRMPFYJSHJGOPE-UHFFFAOYSA-N

Synonyms: 3,5-dihydroxyamylbenzene; 5-(1-pentyl)resorcinol; 5-n-pentylresorcinol; 5-pentyl-1,3-benzenediol; 5-pentylbenzene-1,3-diol; 5-pentylresorcinol; olivetol

MetaCyc CPD-11505; ChEBI 66960

Formed in:
- 3 H+ + 3 Malonyl-CoA + Hexanoyl-CoA => 4 CoA + 4 CO2 + 5-n-amylresorcinol (rxn21042, EC 2.3.1.-)
- 3,5,7-Trioxododecanoyl-CoA => CoA + CO2 + 5-n-amylresorcinol (rxn48204)